Caption: (A1) In the first pathway alcohol abuse or metabolic alterations associated with obesity in the context of human alcoholic or non-alcoholic steatohepatitis (ASH or NASH), and DDC or griseofulvin administration in mice trigger the upregulation of keratins (K8 and K18) with, increased K8:K18 ratio and cross β-sheet conformation of K8, which leads to the formation of small ‟early” MDBs with filamentous ultrastructure and MM120-1 antigen positivity. (A2) The coalescence of small MDBs to form large, compact ‟mature” MDBs occurs via incorporation of p62. Binding of p62 to MDBs also promotes the recruitment of NBR1 and other proteins to MDBs. (B1) In the second pathway (found in hepatocellular carcinoma and idiopathic copper toxicosis) p62-containing IHBs, which are negative for keratin and do not show cross β-sheet conformation, may progress to (B2) hybrid inclusions (showing mixed features of both IHBs and MDBs) by incorporation of keratins (K8 and K18). (B3) The hybrid inclusions may transform to ‟mature” MDBs upon further incorporation of K8 and K18.
Paper: p62/Sequestosome-1 Is Indispensable for Maturation and Stabilization of Mallory-Denk Bodies. Pooja Lahiri, et al. PLoS One. 2016;11(8):e0161083. PMC4985067, Fig 8
Pathway figure: p62/Sequestosome-1 Is Indispensable for Maturation and Stabilization of Mallory-Denk Bodies
